Curated chemical-gene interactions, Comparative Toxicogenomics Database
Organism: Cavia porcellus

Effects on cell and tissue processes:
- [Sarin results in decreased phospholipid homeostasis] which affects the abundance of the compound, in Hippocampus (PMID 33253782)

Compound: Phosphatidylglycerols (MeSH D010715)
